SPNS1: innate immunity interactions
Curated in InnateDB. Organism: Homo sapiens.

- Complex of 28 interactors (physical association). anti tag coimmunoprecipitation, epithelial cell, embryonic kidney cell line, PMID 21903422
- Complex of 6 interactors (physical association). anti tag coimmunoprecipitation, epithelial cell, embryonic kidney cell line, PMID 21903422